# Ephb6
Organism: Mus musculus
Protein name: Ephrin type-B receptor 6

Ligands in cell-cell communication lists:
Efnb1 (Ephrin-B1): listed by Baccin 2020, Cain 2020, CellTalkDB, ConnectomeDB2025, Ding 2016, LIANA mouse consensus, NicheNet v1, OmniPath ligrecextra, Skelly 2018; membrane ligand; curators' verdict: not expressed; PMID 28408722, 11114742, 11713248, 22568954
Efnb2 (Ephrin-B2): listed by Baccin 2020, Cain 2020, CellTalkDB, ConnectomeDB2025, Ding 2016, LIANA mouse consensus, NicheNet v1, OmniPath ligrecextra, Skelly 2018; membrane ligand; curators' verdict: not expressed; PMID 10648835, 22568954
Efnb3 (Ephrin-B3): listed by Cain 2020, CellChatDB v2, CellTalkDB, ConnectomeDB2025, LIANA mouse consensus, NicheNet v1, OmniPath ligrecextra, Skelly 2018; EPHB signalling; cell-cell contact; inferred from the human pair; PMID 15114347, 11114742, 22568954
Efna5 (Ephrin-A5): listed by Baccin 2020, Cain 2020, LIANA mouse consensus, NicheNet v1, OmniPath ligrecextra, Skelly 2018; predicted; membrane ligand; curators' verdict: not expressed
Efna1 (Ephrin-A1): listed by Cain 2020, LIANA mouse consensus, NicheNet v1, OmniPath ligrecextra, Skelly 2018; predicted
Efna3 (Ephrin-A3): listed by Cain 2020, LIANA mouse consensus, NicheNet v1, OmniPath ligrecextra, Skelly 2018; predicted
Efna4 (Ephrin-A4): listed by ConnectomeDB2025, NicheNet v1; predicted; PMID 22568954
Efna2 (Ephrin-A2): listed by NicheNet v1; predicted